8-methyltetraphene-1,5,6,11,12-pentol (cpd23656) in ModelSEED biochemistry

formula C19H13O5, charge -1, mass 322.0; SMILES Cc1cc(O)c2c(c1)cc(O)c1c([O-])c3c(O)cccc3c(O)c12; InChIKey QJAAWKOYOVZDJF-UHFFFAOYSA-M

Synonyms: CR1

MetaCyc CPD-12951

Formed in:
- H2O [inside] + ATP [inside] + 8-methyltetraphene-1,5,6,11,12-pentol [inside] => ADP [inside] + Phosphate [inside] + H+ [inside] + 8-methyltetraphene-1,5,6,11,12-pentol [outside] (rxn18724, EC 3.6.3.44)
- O2 + 2,3-Dehydro-UWM6 + NADH-P-OR-NOP <=> 2 H2O + 8-methyltetraphene-1,5,6,11,12-pentol + NAD-P-OR-NOP (rxn22288)
- NADPH + O2 + 2,3-Dehydro-UWM6 => 2 H2O + NADP + 8-methyltetraphene-1,5,6,11,12-pentol (rxn37100)
- NADH + O2 + 2,3-Dehydro-UWM6 => 2 H2O + NAD + 8-methyltetraphene-1,5,6,11,12-pentol (rxn37101)
Consumed in:
- O2 + H+ + 8-methyltetraphene-1,5,6,11,12-pentol => H2O2 + Dehydrorabelomycin (rxn22291)